Caffeate O-methyltransferase (Quercetin 3'-O-methyltransferase, OMT1, UniProt Q9FK25)

Organism: Arabidopsis thaliana
EC: 2.1.1.42

Function
Quercetin 3'-O-methyltransferase, located in the cytosol, methylates the hydroxyl groups of multiple flavonoids. It converts quercetin into isorhamnetin.

Reactions catalysed
S-Adenosylmethionine + 3,4-Dihydroxy-trans-cinnamate => S-Adenosylhomocysteine + trans-Ferulic acid
Caffeic aldehyde + S-Adenosylmethionine => Coniferyl aldehyde + S-Adenosylhomocysteine
Caffeyl alcohol + S-Adenosylmethionine => Coniferyl alcohol + S-Adenosylhomocysteine
S-Adenosylmethionine + 3-(3,4-Dihydroxy-5-methoxy)-2-propenoic acid => S-Adenosylhomocysteine + Sinapic acid
5-Hydroxyconiferaldehyde + S-Adenosylmethionine => Sinapoyl aldehyde + S-Adenosylhomocysteine
5-Hydroxyconiferyl alcohol + S-Adenosylmethionine => Sinapyl alcohol + S-Adenosylhomocysteine